Relations of Homo sapiens EEF1AKMT2 in Comparative Toxicogenomics Database, through Pathway Commons
Gene-to-gene relations here were derived automatically, often by joining two papers through a shared chemical. They need not mean that one gene acts on the other.

EEF1AKMT2 has its expression controlled by NOG [PMID 27188386].
EEF1AKMT2 is affected by 2,3,7,8-tetrachlorodibenzodioxine [PMID 20106945, 21632981]; Copper [PMID 20971185]; N,N,N',N'-tetrakis(2-pyridylmethyl)ethylenediamine [PMID 19013360]; N-Nitrosopyrrolidine [PMID 32234424]; Resveratrol [PMID 23557933]; acrylamide [PMID 32763439]; benzo[a]pyrene [PMID 21632981, 30157460]; bisphenol A [PMID 29275510, 31601247]; caffeine [PMID 35688186]; copper(II) sulfate [PMID 19549813]; coumarin [PMID 35688186]; cyclosporin A [PMID 20106945, 25562108, 27989131]; dorsomorphin [PMID 27188386]; mercury dibromide [PMID 26272509, 27188386]; methyl methanesulfonate [PMID 23649840]; methylparaben [PMID 31745603]; nickel atom [PMID 24768652, 25583101]; p-chloromercuribenzoic acid [PMID 26272509, 27188386]; paracetamol [PMID 22230336, 33387578]; phenylmercury acetate [PMID 26272509, 27188386]; quercetin [PMID 21632981]; silicon dioxide [PMID 25895662]; sunitinib [PMID 31533062]; valproic acid [PMID 26272509, 27188386, 29154799].